JARID2 mutation
KEGG variant 3720v1, Homo sapiens
Type: Loss of function
Gene: JARID2  jumonji and AT-rich interaction domain containing 2

## Variations
  mutations; OmimVar: 601594

## Networks
  Epigenetic regulation by Polycomb complexes (nt06523)

## Diseases
  Developmental delay with variable intellectual disability and dysmorphic facies (H02618)

## References
  Verberne EA et al. DNA Methylation Signature for JARID2-Neurodevelopmental Syndrome. Int J Mol Sci 23:ijms23148001 (2022) doi:10.3390/ijms23148001
